Fatty acid synthesis in Cricetulus griseus
Subsystem of iCHOv1_DG44, a genome-scale metabolic model of Cricetulus griseus. It holds 34 reactions and 12 genes.
The model file names no subsystems; reactions are grouped by the subsystem or pathway that their identifiers have in BiGG, VMH, KEGG or MetaCyc, so a group may be only a fragment of its pathway.

- 3 H+ + Gamma-linolenoyl-CoA + Malonyl CoA + 2 NADPH → CO2 + CoA + Dihomo-gamma-linolenyl coenzyme A + H2O + 2 NADP+ in the cytosol. Fatty-acyl-CoA elongation (n-C18:3CoA), encoded by (Elovl1 or Elovl3 or Elovl5) and (Hacd1 or Hacd2 or Hacd3 or Hacd4) and Hsd17b12 and Tecr.
- 3 H+ + Malonyl CoA + 2 NADPH + Stearidonyl coenzyme A → CO2 + CoA + Eicosatetranoyl coenzyme A + H2O + 2 NADP+ in the cytosol. Fatty-acyl-CoA elongation (n-C20:4CoA), encoded by Elovl5 and (Hacd1 or Hacd2 or Hacd3 or Hacd4) and Hsd17b12 and Tecr.
- C20:4-CoA + 3 H+ + Malonyl CoA + 2 NADPH → Adrenyl coenzyme A + CO2 + CoA + H2O + 2 NADP+ in the cytosol. Fatty-acyl-CoA elongation (n-C20:4CoA), encoded by (Elovl1 or Elovl2 or Elovl4 or Elovl5) and (Hacd1 or Hacd2 or Hacd3 or Hacd4) and Hsd17b12 and Tecr.
- 3 H+ + Malonyl CoA + 2 NADPH + Timnodonyl coenzyme A → Clupanodonyl CoA + CO2 + CoA + H2O + 2 NADP+ in the cytosol. Fatty-acyl-CoA elongation (n-C20:5CoA), encoded by (Elovl1 or Elovl2 or Elovl4 or Elovl5) and (Hacd1 or Hacd2 or Hacd3 or Hacd4) and Hsd17b12 and Tecr.
- Docosanoyl Coenzyme A + H2O → CoA + Behenate, Docosanoate + H+ in the cytosol. Palmitoyl Coenzyme A Hydrolase, encoded by LOC100773433.
- H2O + Lignocericyl coenzyme A → CoA + H+ + Lignoceric acid in the cytosol. RE0579, encoded by LOC100773433.
- H+ + Hexadecenoyl-CoA (n-C16:1CoA) + Malonyl CoA → 3-oxo-cis-9-octadecenoyl-CoA + CO2 + CoA in the endoplasmic reticulum. RE3241, no gene assigned.
- 3-oxo-cis-9-octadecenoyl-CoA + H+ + NADPH ⇌ 3(S)-hydroxy-cis-9-octadecenoyl-CoA + NADP+ in the endoplasmic reticulum. RE3242, no gene assigned.
- 3(S)-hydroxy-cis-9-octadecenoyl-CoA ⇌ Trans,cis-2,9-octadecadienoyl-CoA + H2O in the endoplasmic reticulum. RE3243, no gene assigned.
- Trans,cis-2,9-octadecadienoyl-CoA + H+ + NADPH ⇌ NADP+ + Octadecenoyl-CoA (n-C18:1CoA) in the endoplasmic reticulum. RE3244, no gene assigned.
- H+ + Hexadecenoyl-CoA (n-C16:1CoA) + Malonyl CoA → 3-oxo-cis-9-octadecenoyl-CoA + CO2 + CoA in the cytosol. RE3241, no gene assigned.
- 3-oxo-cis-9-octadecenoyl-CoA + H+ + NADPH ⇌ 3(S)-hydroxy-cis-9-octadecenoyl-CoA + NADP+ in the cytosol. RE3242, no gene assigned.
- 3(S)-hydroxy-cis-9-octadecenoyl-CoA ⇌ Trans,cis-2,9-octadecadienoyl-CoA + H2O in the cytosol. RE3243, no gene assigned.
- Trans,cis-2,9-octadecadienoyl-CoA + H+ + NADPH ⇌ NADP+ + Octadecenoyl-CoA (n-C18:1CoA) in the cytosol. RE3244, no gene assigned.
- H+ + Malonyl CoA + Octadecenoyl-CoA (n-C18:1CoA) → 3-oxo-11-cis-eicosenoyl-CoA + CO2 + CoA in the cytosol. RE3224, no gene assigned.
- 3-oxo-11-cis-eicosenoyl-CoA + H+ + NADPH ⇌ 3(S)-hydroxy-11-cis-eicosenoyl-CoA + NADP+ in the cytosol. RE3227, no gene assigned.
- 3(S)-hydroxy-11-cis-eicosenoyl-CoA ⇌ Trans,cis-2,11-eicosadienoyl-CoA + H2O in the cytosol. RE3228, no gene assigned.
- Trans,cis-2,11-eicosadienoyl-CoA + H+ + NADPH ⇌ 11-cis-eicosenoyl-CoA + NADP+ in the cytosol. RE3229, no gene assigned.
- 11-cis-eicosenoyl-CoA + H+ + Malonyl CoA → 3-oxo-13cis-docosenoyl-CoA + CO2 + CoA in the cytosol. RE3225, no gene assigned.
- 3-oxo-13cis-docosenoyl-CoA + H+ + NADPH ⇌ 3(S)-hydroxy-13cis-docosenoyl-CoA + NADP+ in the cytosol. RE3230, no gene assigned.
- 3(S)-hydroxy-13cis-docosenoyl-CoA ⇌ Trans,cis-2,13-docosadienoyl-CoA + H2O in the cytosol. RE3231, no gene assigned.
- Trans,cis-2,13-docosadienoyl-CoA + H+ + NADPH ⇌ Cis-13-docosenoyl-CoA + NADP+ in the cytosol. RE3232, no gene assigned.
- Cis-13-docosenoyl-CoA + H+ + Malonyl CoA → 3-oxo-cis-15-tetracosaenoyl-CoA + CO2 + CoA in the cytosol. RE3226, no gene assigned.
- 3-oxo-cis-15-tetracosaenoyl-CoA + H+ + NADPH ⇌ 3(S)-hydroxy-cis-15-tetracosaenoyl-CoA + NADP+ in the cytosol. RE3234, no gene assigned.
- 3(S)-hydroxy-cis-15-tetracosaenoyl-CoA ⇌ Trans,cis-2,15-tetracosadienoyl-CoA + H2O in the cytosol. RE3235, no gene assigned.
- Trans,cis-2,15-tetracosadienoyl-CoA + H+ + NADPH ⇌ NADP+ + Nervonyl coenzyme A in the cytosol. RE3236, no gene assigned.
- H2O + Nervonyl coenzyme A → CoA + H+ + Nervonic acid in the cytosol. RE3237, no gene assigned.
- Arachidyl coenzyme A + H+ + Malonyl CoA → 3-oxodocosanoyl-CoA(4-) + CO2 + CoA in the extracellular space. RE0569, no gene assigned.
- H+ + NADPH + Trans-Octadec-2-enoyl-CoA ⇌ NADP+ + Stearoyl-CoA (n-C18:0CoA) in the cytosol. Trans-2-enoyl-CoA reductase (18:0) (NADPH) (EC 1.3.1.38, 1.3.1.93), no gene assigned.
- H+ + Malonyl CoA + Stearoyl-CoA (n-C18:0CoA) → 3-oxoicosanoyl-CoA(4-) + CO2 + CoA in the cytosol. RE0565 (EC 2.3.1.199), no gene assigned.
- 3-oxoicosanoyl-CoA(4-) + H+ + NADPH ⇌ 3-hydroxyeicosanoyl-CoA (4-) + NADP+ in the cytosol. RE0566, no gene assigned.
- 3-hydroxyeicosanoyl-CoA (4-) ⇌ Trans-eicos-2-enoyl-CoA + H2O in the cytosol. RE0567, no gene assigned.
- Trans-eicos-2-enoyl-CoA + H+ + NADPH ⇌ Arachidyl coenzyme A + NADP+ in the cytosol. RE0568, no gene assigned.
- Arachidyl coenzyme A + H2O → Arachidic acid + CoA + H+ in the cytosol. Palmitoyl Coenzyme A Hydrolase, encoded by LOC100773433.

Genes: Elovl1, Elovl3, Elovl5, Hacd1, Hacd2, Hacd3, Hacd4, Hsd17b12, Tecr, Elovl2, Elovl4, LOC100773433